Fatty acid biosynthesis in Xylella fastidiosa (strain 9a5c)

Class: Lipid metabolism

Member: Acyl carrier protein, gene acpP (XF_0672), UniProt P63448
  Location: Cytoplasm
  Function: Carrier of the growing fatty acid chain in fatty acid biosynthesis.
  Evidence for the pathway: by sequence model
Member: 3-hydroxydecanoyl-[acyl-carrier-protein] dehydratase, gene fabA (XF_0572), UniProt Q9PFT5, EC 4.2.1.59, 5.3.3.14
  a (3R)-hydroxyacyl-[ACP] = a (2E)-enoyl-[ACP] + H2O [RHEA:13097]
  (3R)-hydroxydecanoyl-[ACP] = (2E)-decenoyl-[ACP] + H2O [RHEA:41860]
  (2E)-decenoyl-[ACP] = (3Z)-decenoyl-[ACP] [RHEA:23568]
  Location: Cytoplasm
Member: Beta-ketoacyl-[acyl-carrier-protein] synthase III, gene fabH (XF_1817), UniProt Q9PCG4, EC 2.3.1.180
  malonyl-[ACP] + acetyl-CoA + H(+) = 3-oxobutanoyl-[ACP] + CO2 + CoA [RHEA:12080]
  Location: Cytoplasm
  Evidence for the pathway: by sequence model
Member: Enoyl-[acyl-carrier-protein] reductase [NADH], gene fabV (XF_1835), UniProt Q9PCE6, EC 1.3.1.9
  a 2,3-saturated acyl-[ACP] + NAD(+) = a (2E)-enoyl-[ACP] + NADH + H(+) [RHEA:10240]
  Function: Involved in the final reduction of the elongation cycle of fatty acid synthesis (FAS II). Catalyzes the reduction of a carbon-carbon double bond in an enoyl moiety that is covalently linked to an acyl carrier protein (ACP).
  Evidence for the pathway: by sequence model
